MNXR204891: reaction in the MetaNetX namespace

Reaction: beta-D-fructose (MNXM1364098) + alpha-D-galactose (MNXM1364486) = lactulose (MNXM727315) + H2O (WATER)
Mass and charge balanced.
Compounds:
- beta-D-fructose (MNXM1364098; chebi:28645), C6H12O6, charge 0, SMILES OC[C@H]1O[C@](O)(CO)[C@@H](O)[C@@H]1O
- alpha-D-galactose (MNXM1364486; chebi:28061), C6H12O6, charge 0, SMILES OC[C@H]1O[C@H](O)[C@H](O)[C@@H](O)[C@H]1O
- lactulose (MNXM727315; chebi:6359), C12H22O11, charge 0, SMILES OC[C@H]1O[C@@H](O[C@@H]2[C@@H](CO)O[C@](O)(CO)[C@H]2O)[C@H](O)[C@@H](O)[C@H]1O
- H2O (WATER; mnx:WATER), H2O, charge 0, SMILES [H]O[H]

The same reaction in each source database:
- VMH GALASE_LACTL: Water + Lactulose => D-Galactose + D-Fructose
- VMH GALASE_LACTLe: Water + Lactulose => D-Galactose + D-Fructose
- VMH GALASE_LACTLepp: Water + Lactulose => D-Galactose + D-Fructose
